Chitin degradation in Escherichia coli O139:H28 (strain E24377A / ETEC)

Class: Glycan degradation

Member: Chitooligosaccharide deacetylase, gene chbG (EcE24377A_1954), UniProt A7ZMK0, EC 3.5.1.105
  N,N'-diacetylchitobiose + H2O = N-acetyl-beta-D-glucosaminyl-(1->4)-D-glucosamine + acetate [RHEA:27469]
  diacetylchitobiose-6'-phosphate + H2O = N'-monoacetylchitobiose-6'-phosphate + acetate [RHEA:35083]
  Cofactors: Mg(2+)
  Location: Cytoplasm
  Function: Involved in the degradation of chitin. ChbG is essential for growth on the acetylated chitooligosaccharides chitobiose and chitotriose but is dispensable for growth on cellobiose and chitosan dimer, the deacetylated form of chitobiose. Deacetylation of chitobiose-6-P and chitotriose-6-P is necessary for both the activation of the chb promoter by the regulatory protein ChbR and the hydrolysis of phosphorylated beta-glucosides by the phospho-beta-glucosidase ChbF. Catalyzes the removal of only one acetyl group from chitobiose-6-P to yield monoacetylchitobiose-6-P, the inducer of ChbR and the substrate of ChbF.
  Evidence for the pathway: by sequence model
